A compound

Properties
- Formula: C20H28O
- Exact mass: 284.2140
- Mol weight: 284.43

Reactions
- beta-Carotene + Oxygen <=> 2 this compound (R00032, EC 1.13.11.63)
- this compound + NAD+ + H2O <=> Retinoate + NADH + H+ (R02123, EC 1.2.1.36)
- Retinol + NAD+ <=> this compound + NADH + H+ (R02124, EC 1.1.1.1, 1.1.1.105)
- this compound + Oxygen + H2O <=> Retinoate + Hydrogen peroxide (R02125, EC 1.2.3.1)
- this compound <=> 11-cis-Retinal (R02126)
- this compound <=> Metarhodopsin (R02127)
- this compound <=> Iodopsin + hn (R02128)
- this compound <=> all-trans-Dehydroretinal (R02129)
- Retinol + NADP+ <=> this compound + NADPH + H+ (R08379, EC 1.1.1.300, 1.1.1.-)
- all-trans-8'-Apo-beta-carotenal + Oxygen <=> this compound + (2E,4E,6E)-2,6-Dimethylocta-2,4,6-trienedial (R09601, EC 1.13.11.75)

Pathways
- Retinol metabolism (map00830)
- Metabolic pathways (map01100)
- Biosynthesis of cofactors (map01240)
- Phototransduction (map04744)
- Vitamin digestion and absorption (map04977)

Classification
- Lipids > PR  Prenol lipids > PR01 Isoprenoids > PR0109 Retinoids

This compound is Retinal.
KEGG compound C00376
Also called: Vitamin A aldehyde; Retinene; all-trans-Retinal; all-trans-Vitamin A aldehyde; all-trans-Retinene

Cross-references
- CAS: 116-31-4
- PubChem: 3666
- ChEBI: 17898
- LIPIDMAPS: LMPR01090002
- PDB-CCD: RET[PDBj]
- J-GLOBAL: J5.279E
